Organism: Homo sapiens

Regulation collected from pathway and interaction resources:
1. COL1A1 (Collagen alpha-1(I) chain) acts on [this gene product] [CellTalkDB, Cellinker, EMBRACE, Fantom5, HPRD, Ramilowski2015, SPIKE, iTALK; PMID 12149247, 16189514]
2. FN1 (Fibronectin) acts on [this gene product] [CellTalkDB, Cellinker, EMBRACE, Fantom5, HPRD, Ramilowski2015, iTALK; PMID 12149247]
3. LAMA1 (Laminin subunit alpha-1) acts on [this gene product] [CellTalkDB, Cellinker, EMBRACE, Fantom5, HPRD, Ramilowski2015, iTALK; PMID 12149247]

Intercellular roles and location: adhesion, cell surface, cell surface enzyme, cell surface peptidase, extracellular, intracellular, matrix adhesion, plasma membrane, transmembrane, transmembrane predicted

Target: TMPRSS6
Identifier: Q8IU80
Protein name: Transmembrane protease serine 6